A KEGG ortholog group

Functional classification:
- KEGG Orthology (KO) > Brite Hierarchies > Protein families: metabolism > Glycosyltransferases
- Enzymes > 2. Transferases > 2.4  Glycosyltransferases > 2.4.99  Transferring other glycosyl groups > 2.4.99.21  this ortholog
- Glycosyltransferases > N-Glycan biosynthesis > N-linked oligosaccharide

Name of this ortholog: dolichyl-phosphooligosaccharide-protein glycotransferase
KEGG ortholog K21306
Symbol: aglB
EC: 2.4.99.21

Cross-references:
- COG: COG1287
- CAZy: GT66

References:
- Larkin A et al. Biochemical evidence for an alternate pathway in N-linked glycoprotein biosynthesis. Nat Chem Biol 9:367-73 (2013) doi:10.1038/nchembio.1249
- Abu-Qarn M et al. Haloferax volcanii AglB and AglD are involved in N-glycosylation of the S-layer glycoprotein and proper assembly of the surface layer. J Mol Biol 374:1224-36 (2007) doi:10.1016/j.jmb.2007.10.042
